Pathway figure: The tryptophan-kynurenine-niacin pathway in the intestinal mucosa
Paper: Early Life Interventions for Childhood Growth and Development in Tanzania (ELICIT): a protocol for a randomised factorial, double-blind, placebo-controlled trial of azithromycin, nitazoxanide and nicotinamide. Mark Daniel DeBoer, et al. BMJ Open. 2018;8(7):e021817. PMC6042604, F1
Text mining of the figure suggests these Homo sapiens genes: MTOR, LARGE1

Caption: The tryptophan-kynurenine-niacin pathway in the intestinal mucosa. Dietary tryptophan is metabolised to kynurenine by IDO—whose activity is increased in settings of inflammation. Adverse effects of elevated IDO activity relate to modulation of the immune response, decreased activity of mTOR in producing antimicrobial peptides and decreased tryptophan for protein synthesis. Intervention with nicotinamide ameliorates some of these effects in preclinical models; in the current study, we hypothesise that intervention with nicotinamide will increase linear growth via normalisation of the tryptophan-kynurenine-niacin pathway and restored enterocyte activity. Both nicotinic acid and nicotinamide are considered dietary forms of niacin. IDO, indoleamine 2,3-dioxygenase; NAD, nicotinamide adenine dinucleotide.
